One subsystem of iAM_Pk459, a genome-scale metabolic model of Plasmodium knowlesi strain H: 1 reaction and 1 gene.
The model file names no subsystems; reactions are grouped by the subsystem or pathway that their identifiers have in BiGG, VMH, KEGG or MetaCyc, so a group may be only a fragment of its pathway.

reaction | equation | compartment | EC | gene rule | PMID
2-C-methyl-D-erythritol 4-phosphate cytidylyltransferase | 2-C-methyl-D-erythritol 4-phosphate + CTP + H+ → 4-(cytidine 5'-diphospho)-2-C-methyl-D-erythritol + Diphosphate | chloroplast | 2.7.7.60 | PKNH_0206600 | -

Subsystem: Biosynthesis of steroids: Terpenoid backbone synthesis